Pathway figure: Hypothetical model of StSUT4-mediated interconnection of the photoreceptor and the GA3signaling pathway triggering tuberization, flowering, and shade avoidance response
Paper: Sucrose Transporter StSUT4 from Potato Affects Flowering, Tuberization, and Shade Avoidance Response. Izabela A. Chincinska, et al. Plant Physiol. 2008 Feb;146(2):515-528. PMC2245842, F10

Caption: Hypothetical model of StSUT4-mediated interconnection of the photoreceptor and the GA3signaling pathway triggering tuberization, flowering, and shade avoidance response. The model is partially adapted from .
